Moore2023 - Gloeocapsopsis dulcis model  (BioModels MODEL2303050001): Lipoic acid metabolism
Organism: Gloeocapsopsis dulcis
2 reactions.
The model assigns no subsystems; reactions are grouped by the KEGG pathway of their KEGG reaction, so a group may be only a fragment of its pathway.

1. ATP:lipoate adenylyltransferase, EC 2.7.7.63
   ATP + Lipoate -> PPi + Lipoyl-AMP  (cytosol)
   Rhea 12916; KEGG R07770; MetaNetX MNXR142270, MNXR138545

2. ATP:lipoate adenylyltransferase, EC 2.7.7.63
   ATP + (R)-Lipoic acid -> PPi + Lipoyl-AMP  (cytosol)
   Rhea 12914; KEGG R07770; MetaNetX MNXR101081